MNXR196798: reaction in the MetaNetX namespace

Reaction: D-glucose + ternatin C3 = Ternatin C5 + 1-O-[(E)-4-coumaroyl]-beta-D-glucose
Mass and charge balanced.

The same reaction in each source database:
- ModelSEED rxn41225: Ternatin C5 + 1-O-coumaroyl-beta-D-glucose = D-Glucose + ternatin C3
